Isoquinoline alkaloid biosynthesis in Clostridium luticellarii
Subsystem of Scott2024 - Genome-scale metabolic model of Clostridium luticellarii (BioModels MODEL2411260001), a genome-scale metabolic model of Clostridium luticellarii. It holds 1 reaction and 1 gene.
The model assigns no subsystems; reactions are grouped by the KEGG pathway of their KEGG reaction, so a group may be only a fragment of its pathway.

1. Tyrosine transaminase, EC 2.6.1.57, 2.6.1.5, 2.6.1.9, 2.6.1.1
   2-Oxoglutarate + L-Tyrosine <=> 3-(4-Hydroxyphenyl)pyruvate + L-Glutamate  (cytosol)
   Genes: CLJU_RS02275 [PRR85721.1]